Host response profile of human brain proteome in toxoplasma encephalitis co-infected with HIV.
Host response profile of human brain proteome in toxoplasma encephalitis co-infected with HIV. Apeksha Sahu, et al. Clin Proteomics. 2014;11(1):39. PMC4232683, F3

Biological network analysis of differentially expressed proteins using GeneSpring identified deregulated BDNF pathway: Nineteen proteins involved in the BDNF pathway were differentially expressed including the downregulation of the BDNF receptor protein – NTRK2. Proteins involved in BDNF mediated lamellipodia formation and neurite outgrowth were downregulated whereas proteins involved in BDNF mediated synaptic plasticity were overexpressed.
